Left side:
- 1-hexadecanoyl-2-(9Z,12Z-octadecadienoyl)-sn-glycero-3-phospho-(1'-sn-glycerol) [1-hexadecanoyl-2-(9Z,12Z-octadecadienoyl)-sn-glycero-3-phospho-(1'-sn-glycerol)(1−)]: CHEBI:72840; formula C40H74O10P, charge -1; SMILES CCCCC/C=C\C/C=C\CCCCCCCC(=O)O[C@H](COC(=O)CCCCCCCCCCCCCCC)COP(=O)([O-])OC[C@@H](O)CO
- 1-(9Z-octadecenoyl)-sn-glycero-3-phosphate [1-oleoyl-sn-glycero-3-phosphate(2−)]: CHEBI:74544; formula C21H39O7P, charge -2; SMILES CCCCCCCC/C=C\CCCCCCCC(=O)OC[C@@H](O)COP(=O)([O-])[O-]
Right side:
- 1-(9Z)-octadecenoyl-2-(9Z,12Z)-octadecadienoyl-sn-glycero-3-phosphate [1-oleoyl-2-linoleoyl-sn-glycero-3-phosphate(2−)]: CHEBI:74563; formula C39H69O8P, charge -2; SMILES CCCCC/C=C\C/C=C\CCCCCCCC(=O)O[C@H](COC(=O)CCCCCCC/C=C\CCCCCCCC)COP(=O)([O-])[O-]
- 1-hexadecanoyl-sn-glycero-3-phospho-(1'-sn-glycerol) [1-hexadecanoyl-sn-glycero-3-phospho-(1'-sn-glycerol)(1−)]: CHEBI:75158; formula C22H44O9P, charge -1; SMILES CCCCCCCCCCCCCCCC(=O)OC[C@@H](O)COP(=O)([O-])OC[C@@H](O)CO
Reaction SMILES (left to right): CCCCC/C=C\C/C=C\CCCCCCCC(=O)O[C@H](COC(=O)CCCCCCCCCCCCCCC)COP(=O)([O-])OC[C@@H](O)CO.CCCCCCCC/C=C\CCCCCCCC(=O)OC[C@@H](O)COP(=O)([O-])[O-]>>CCCCC/C=C\C/C=C\CCCCCCCC(=O)O[C@H](COC(=O)CCCCCCC/C=C\CCCCCCCC)COP(=O)([O-])[O-].CCCCCCCCCCCCCCCC(=O)OC[C@@H](O)COP(=O)([O-])OC[C@@H](O)CO
Status: approved, chemically balanced.

Enzymes curated in Swiss-Prot (10 proteins, 10 organisms):
- Homo sapiens (Human): TAFAZZIN, Tafazzin (Q16635; physiological direction left-to-right and right-to-left; experimental; PMID:19700766)
- Danio rerio (Zebrafish) (Brachydanio rerio): tafazzin, Tafazzin (F1QCP6; physiological direction left-to-right and right-to-left; by similarity)
- Dictyostelium discoideum (Social amoeba): taz, Taffazin (Q54DX7; physiological direction left-to-right and right-to-left; by similarity)
- Erythrocebus patas (Red guenon) (Cercopithecus patas): TAZ, Tafazzin (Q6IV76; physiological direction left-to-right and right-to-left; by similarity)
- Gorilla gorilla gorilla (Western lowland gorilla): TAFAZZIN, Tafazzin (Q6IV83; physiological direction left-to-right and right-to-left; by similarity)
- Macaca mulatta (Rhesus macaque): TAFAZZIN, Tafazzin (Q6IV77; physiological direction left-to-right and right-to-left; by similarity)
- Mus musculus (Mouse): Tafazzin, Tafazzin (Q91WF0; physiological direction left-to-right and right-to-left; by similarity)
- Pan troglodytes (Chimpanzee): TAFAZZIN, Tafazzin (Q6IV84; physiological direction left-to-right and right-to-left; by similarity)
- Pongo pygmaeus (Bornean orangutan): TAFAZZIN, Tafazzin (Q6IV82; physiological direction left-to-right and right-to-left; by similarity)
- Saimiri sciureus (Common squirrel monkey): TAZ, Tafazzin (Q6IV78; physiological direction left-to-right and right-to-left; by similarity)

Literature: PMID:19700766

These participants make up RHEA:67752: 1-hexadecanoyl-2-(9Z,12Z-octadecadienoyl)-sn-glycero-3-phospho-(1'-sn-glycerol) + 1-(9Z-octadecenoyl)-sn-glycero-3-phosphate = 1-(9Z)-octadecenoyl-2-(9Z,12Z)-octadecadienoyl-sn-glycero-3-phosphate + 1-hexadecanoyl-sn-glycero-3-phospho-(1'-sn-glycerol)
Specific form of: a 1-acyl-sn-glycero-3-phosphate + a 1,2-diacyl-sn-glycero-3-phospho-(1'-sn-glycerol) = 1-acyl-sn-glycero-3-phospho-(1'-sn-glycerol) + a 1,2-diacyl-sn-glycero-3-phosphate (RHEA:67748)
